Pathway figure: NLRP3-mediated pyroptosis in diabetic nephropathy
Paper: NLRP3-mediated pyroptosis in diabetic nephropathy. Jiayi Wan, et al. Front Pharmacol. 2022;13:998574. PMC9593054, F2
Text mining of the figure suggests these Homo sapiens genes: AN, SIRT4, FOXM1, TLR4, XIAP, SIRT1, MTOR, NLRP3, XIST, GSDMD
Text mining of the figure suggests these Mus musculus genes: Sirt4, Foxm1, Tlr4, Xiap, Sirt1, Mtor, Nlrp3, Xist, Gsdmd

Caption: NF-κB/NLRP3 signaling pathway is involved in the regulation of pyroptosis. (1) NF-κB binds with IκB in inactive form, dissociates the active form of P50/P65 heterodimer upon stimulation. (2) lncRNA XIST/miR-15b-5p/TLR4/NF-κB signaling pathway, AMPK/SIRT1/NF-κB signaling pathway, AMPK/mTOR/NF-κB signaling pathway, DSUP-4/MAPK/NF-κB signaling pathway, ROS/MAPK signaling pathway and FOXM1/SIRT4/NF-κB signaling pathway, they all can regulate the activation of NF-κB. (3) Tisp40 and lncRNA-Gm4419 can promote the activation of NF-κB p65/p50, and XIAP can inhibit the activation of NF-κB. (4) P50 can act with NLRP3 inflammasome and lead to increased expression of pro-inflammatory cytokines and GSDMD-N. (5) NF-κB can promote the transcription of inflammasome genes. (6) Knockdown of SGLT1 partially reduced pyroptosis, ROS generation and NF-κB activation.
